YNL226W (SGD:S000005170)
GO-CAM causal activity model. Organism: Saccharomyces cerevisiae S288C.

Annotated activities:
- YNL226W has no recorded molecular function [no data found: GO_REF:0000015]
- YNL226W acts in regulation of cell size [high throughput mutant phenotypic: PMID 12089449]
Other statements:
- YNL226W has no recorded location [no data found: GO_REF:0000015]